Organism: Drosophila melanogaster
Source: DroID transcription factor to gene interactions

Targets from REDfly-18-JAN-11 (1):
rpr

Transcription factor: gcm (glial cells missing)
